Organism: Bacillales
Source: RegPrecise 3
Regulator type: RNA regulatory element
Genomes: Bacillus clausii KSM-K16 (1 genes); Oceanobacillus iheyensis HTE831 (1 genes); Bacillus subtilis subsp. subtilis str. 168 (1 genes); Bacillus cereus ATCC 14579 (1 genes); Geobacillus kaustophilus HTA426 (1 genes); Bacillus halodurans C-125 (1 genes); Bacillus licheniformis DSM 13 (1 genes); Bacillus pumilus SAFR-032 (1 genes); Paenibacillus sp. JDR-2 (1 genes); Bacillus amyloliquefaciens FZB42 (1 genes); Anoxybacillus flavithermus WK1 (1 genes)

Regulated gene orthologs, most conserved first:
- glmS (Glucosamine--fructose-6-phosphate aminotransferase [isomerizing] (EC 2.6.1.16)): 11 of 11 genomes (ABC0245, OB0235, BSU01780, BC0190, GK0155, BH0268, BLi00204, BPUM_0165, Pjdr2_5628, RBAM_002320, Aflv_0152)

Regulog: glmS - Bacillales
Biological process: Amino sugar metabolism
Effector: Glucosamine-6-phosphate
Regulator family: RF00234
